benzyloxycarbonyl-valyl-alanyl-aspartic acid
organism not stated, Comparative Toxicogenomics Database, MeSH C517629

Benzyloxycarbonyl-valyl-alanyl-aspartic acid results in decreased activity of protein:
- CTSB (PMID 18253089)

Effects on cell and tissue processes:
- [benzyloxycarbonyl-valyl-alanyl-aspartic acid results in decreased activity of CTSB protein] which results in decreased autophagy, in Cell Line, Tumor (PMID 18253089)
- benzyloxycarbonyl-valyl-alanyl-aspartic acid affects inhibition of cysteine-type endopeptidase activity (PMID 24373880)
